Organism: Oryzias latipes (Japanese rice fish) (Japanese killifish)

Member: 4-trimethylaminobutyraldehyde dehydrogenase, gene aldh9A1, UniProt Q19A30, EC 1.2.1.47, 1.2.1.3
  4-(trimethylamino)butanal + NAD(+) + H2O = 4-(trimethylamino)butanoate + NADH + 2 H(+) [RHEA:17985]
  an aldehyde + NAD(+) + H2O = a carboxylate + NADH + 2 H(+) [RHEA:16185]
  Location: Cytoplasm, cytosol
  Evidence for the pathway: by similarity

Pathway: carnitine biosynthesis (amine and polyamine biosynthesis) in Oryzias latipes (Japanese rice fish) (Japanese killifish).
